One subsystem of Chang2010_Reduced_Kidney_FBA (BioModels MODEL1011080004), a genome-scale metabolic model of Homo sapiens: 4 reactions and 4 genes.

- 5,10-Methylenetetrahydrofolate + NAD+ ⇌ 5,10-Methenyltetrahydrofolate + NADH in the cytoplasm. methylenetetrahydrofolatedehydrogenase(NAD) (EC 1.5.1.15), encoded by (MTHFD2P1) or (MTHFD2L).
- H2O + 5,10-Methenyltetrahydrofolate → 10-Formyltetrahydrofolate + H+ in the cytoplasm. methenyltetrahydrofolatecyclohydrolase (EC 1.5.1.15, 3.5.4.9), encoded by (MTHFD1) or (MTHFD2P1) or (MTHFD2L).
- 10-Formyltetrahydrofolate + ADP + Phosphate → ATP + Formate + 5,6,7,8-Tetrahydrofolate in the cytoplasm. formate-tetrahydrofolateligase, encoded by MTHFD1.
- 10-Formyltetrahydrofolate + H2O + NADP+ → CO2 + H+ + NADPH + 5,6,7,8-Tetrahydrofolate in the cytoplasm. formyltetrahydrofolatedehydrogenase (EC 1.5.1.6), encoded by ALDH1L1.

Genes: MTHFD1, MTHFD2P1, MTHFD2L, ALDH1L1

Subsystem: Folate Metabolism